EC 2.4.1.193: sarsapogenin 3beta-glucosyltransferase (BRENDA)
Reaction: UDP-glucose + (25S)-5beta-spirostan-3beta-ol = UDP + (25S)-5beta-spirostan-3beta-ol 3-O-beta-D-glucoside
Class: Transferases > Glycosyltransferases > Hexosyltransferases
Synonyms: glucosyltransferase, uridine diphosphoglucose-sarsapogenin, UDPglucose:(25S)-5beta-spirostan-3beta-ol 3-O-beta-D-glucosyltransferase

Protein in Asparagus officinalis: studied in [Paczkowski 1988]
Natural substrates and products in Asparagus officinalis: UDPglucose + (25S)-5beta-spirostan-3beta-ol -> UDP + (25S)-5beta-spirostan-3beta-ol 3-O-beta-D-glucoside (involved in the biosynthesis of plant saponins) [Paczkowski 1988]
Substrates and products in Asparagus officinalis: UDPglucose + (25R)-5alpha-spirostan-3beta-ol -> UDP + (25R)-5alpha-spirostan-3beta-ol 3-O-beta-D-glucoside (weak activity) [Paczkowski 1988]; UDPglucose + (25R)-5alpha-spirostan-3beta-ol-12-one -> UDP + (25R)-5alpha-spirostan-3beta-ol-12-one 3-O-beta-D-glucoside (weak activity) [Paczkowski 1988]; UDPglucose + (25R)-5alpha-spirostane-3beta,6alpha-diol -> UDP + (25R)-5alpha-spirostane-3beta,6alpha-diol 3-O-beta-D-glucoside (weak activity) [Paczkowski 1988]; UDPglucose + (25R)-5beta-spirostan-3beta-ol -> UDP + (25R)-5beta-spirostan-3beta-ol 3-O-beta-D-glucoside (i.e. smilagenin) [Paczkowski 1988]; UDPglucose + (25R)-spirost-5-en-3beta-ol -> UDP + (25R)-spirost-5-en-3beta-ol 3-O-beta-D-glucoside (weak activity) [Paczkowski 1988]; UDPglucose + (25S)-5beta-spirostan-3beta-ol -> UDP + (25S)-5beta-spirostan-3beta-ol 3-O-beta-D-glucoside (i.e. sarsapogenin) [Paczkowski 1988]; UDPglucose + 5alpha-cholestan-3beta-ol -> UDP + 5alpha-cholestan-3beta-ol 3-O-beta-D-glucoside (weak activity) [Paczkowski 1988]; UDPglucose + 5beta-cholestan-3beta-ol -> UDP + 5beta-cholestan-3beta-ol 3-O-beta-D-glucoside (weak activity) [Paczkowski 1988]; UDPglucose + stigmast-5-en-3beta-ol -> UDP + stigmast-5-en-3beta-ol 3-O-beta-D-glucoside (weak activity) [Paczkowski 1988]
Metals and ions in Asparagus officinalis: Mg2+ (1 mM, stimulates) [Paczkowski 1988]; Mn2+ (1 mM, stimulates) [Paczkowski 1988]
Inhibitors (-) in Asparagus officinalis: EDTA (1 mM, 43% inhibition) [Paczkowski 1988]; EGTA (10 mM, 50% inhibition) [Paczkowski 1988]; PCMB (0.01 mM, 94% inhibition) [Paczkowski 1988]; Triton X-100 [Paczkowski 1988]; UDP (1 mM, 89% inhibition) [Paczkowski 1988]; UMP (1 mM, 51% inhibition) [Paczkowski 1988]
Localisation in Asparagus officinalis: cytosol [Paczkowski 1988]
Source tissue in Asparagus officinalis: shoot (of 3-week-old plants) [Paczkowski 1988]
pH optimum in Asparagus officinalis: 9.6 [Paczkowski 1988]
pH range in Asparagus officinalis: 7.2-9.9 (pH 7.2: about 40% of maximal activity, pH 9.9: about 60% of maximal activity) [Paczkowski 1988]

References:
[Paczkowski 1988] Paczkowski, C.; Wojciechowski, Z.A. The occurence of UDPG-dependent glucosyltransferase specific for sarsasapogenin in Asparagus officinalis (1988), Phytochemistry, 27, 2743-2747.